malonyl-CoA:dihydro-4-coumaroyl-CoA malonyltransferase(cyclizing)
KEGG reaction R12117

[Equation]
Dihydro-4-coumaroyl-CoA + 3 Malonyl-CoA <=> Phloretin + 4 CoA + 3 CO2

[Compounds]
  CoA (C00010, C21H36N7O16P3S)
  CO2 (C00011, CO2)
  Malonyl-CoA (C00083, C24H38N7O19P3S)
  Phloretin (C00774, C15H14O5)
  Dihydro-4-coumaroyl-CoA (C21913, C30H44N7O18P3S)

[Pathways]
  Flavonoid biosynthesis (map00941)
  Biosynthesis of secondary metabolites (map01110)

[Enzymes]
  chalcone synthase (EC 2.3.1.74)

[Orthologs]
  chalcone synthase (CHS, K00660): Arabidopsis TT4
